A drug

## Properties
- Formula: C22H32N2O2
- Exact mass: 356.2464
- Mol weight: 356.50

## Efficacy
- Cardiotonic, beta-Adrenergic receptor agonist, Dopamine receptor agonist

## Targets
- ADRB2
- DRD

## Pathways of the targets
- cGMP-PKG signaling pathway (hsa04022)
- cAMP signaling pathway (hsa04024)
- Neuroactive ligand-receptor interaction (hsa04080)
- Adrenergic signaling in cardiomyocytes (hsa04261)
- Dopaminergic synapse (hsa04728)

## Class
- Cardiovascular agent
- DG01703  Cardiotonic
- DG01699  Catecholamine cardiotonic
- DG01456  Adrenergic receptor agonist
- DG01455  beta-Adrenergic receptor agonist
- DG01452  beta2-Adrenergic receptor agonist
- DG01951  Catecholamine adrenergic receptor agonist
- Neuropsychiatric agent
- DG01472  Dopamine agonist

Name of this drug: Dopexamine (USAN/INN)
KEGG drug D03891

## Classification
- Anatomical Therapeutic Chemical (ATC) classification > C CARDIOVASCULAR SYSTEM > C01 CARDIAC THERAPY > C01C CARDIAC STIMULANTS EXCL. CARDIAC GLYCOSIDES > C01CA Adrenergic and dopaminergic agents > C01CA14 Dopexamine
- Drug groups > Cardiovascular agent > DG01703  Cardiotonic > DG01699  Catecholamine cardiotonic > DG00222  Dopexamine
- Drug groups > Cardiovascular agent > DG01456  Adrenergic receptor agonist > DG01455  beta-Adrenergic receptor agonist > DG01452  beta2-Adrenergic receptor agonist > DG00222  Dopexamine
- Drug groups > Cardiovascular agent > DG01951  Catecholamine adrenergic receptor agonist > DG00222  Dopexamine
- Drug groups > Neuropsychiatric agent > DG01472  Dopamine agonist > DG00222  Dopexamine
- Target-based classification of drugs > G Protein-coupled receptors > Rhodopsin family > Adrenaline > ADRB2
- Target-based classification of drugs > G Protein-coupled receptors > Rhodopsin family > Dopamine > DRD

## Comment
- Dopamine derivative
- ATC code: C01CA14
- Chemical structure group: DG00222

## Cross-references
- CAS: 86197-47-9
- PubChem: 17397975
- LigandBox: D03891
- NIKKAJI: J32.842A
